# Artemis-DNA-PK complex

Organism: Homo sapiens
Source: CORUM
Cell line: HEK293T cells
Purification: anti tag coimmunoprecipitation
Reference: PMID 11955432

Upon complex formation, DNA-PKcs phosphorylates Artemis, and Artemis acquires endonucleolytic activity on 5' and 3' overhangs, as well as hairpins. Finally, the Artemis:DNA-PKcs complex can open hairpins generated by the RAG complex.

Subunits (2):
- PRKDC (protein kinase, DNA-activated, catalytic subunit): DNA-dependent protein kinase catalytic subunit
- DCLRE1C (DNA cross-link repair 1C): Protein artemis

Functions: DNA binding; endonuclease activity; nucleus; DNA repair; DNA damage response; V(D)J recombination
